AlgR regulon
Pseudomonas syringae pv. syringae B728a, CollecTF

Regulator gene: Q500P4

Activated targets (1):
- Psyr_0219: site CCGTCCGTGATGCT at NC_007005.1:233813-233826, EMSA, GUS reporter gene assay, Visual sequence inspection, PMID 15289569; site CCGCTGTTTCAAGA at NC_007005.1:233477-233490, EMSA, GUS reporter gene assay, Visual sequence inspection, PMID 15289569
